Putative phosphotransferase IIA component sgcA (sgcA, b4302, UniProt P39363); also called Putative PTS system EIIA component

Organism: Escherichia coli K-12 MG1655
Location: Cytoplasm (Probable)
General function: Involved in transporter activity
Specific function: The phosphoenolpyruvate-dependent sugar phosphotransferase system (sugar PTS), a major carbohydrate active -transport system, catalyzes the phosphorylation of incoming sugar substrates concomitantly with their translocation across the cell membrane

Pathways:
Amino sugar and nucleotide sugar metabolism (ec00520); Ascorbate and aldarate metabolism (ec00053); Fructose and mannose metabolism (ec00051); Galactose metabolism (ec00052); Glycolysis / Gluconeogenesis (ec00010); Metabolic pathways (eco01100); Microbial metabolism in diverse environments (ec01120); Pentose phosphate pathway (ec00030); Starch and sucrose metabolism (ec00500)

Reactions:
Protein N(pi)-phospho-L-histidine + Sugar <=> Protein histidine + Sugar phosphate (R03076)
Protein EIIA N(pi)-phospho-L-histidine + protein EIIB => protein EIIA + protein EIIB N(pi)-phospho-L-histidine/cysteine
Galactitol + Protein N(pi)-phospho-L-histidine <=> Galactitol 1-phosphate + Protein histidine

Metabolites:
Galactitol; Galactitol 1-phosphate

Gene Ontology:
Function: cation transmembrane transporter activity; cation:sugar symporter activity; ion transmembrane transporter activity; solute:cation symporter activity; substrate-specific transmembrane transporter activity; sugar:hydrogen symporter activity; transmembrane transporter activity; transporter activity
Process: carbohydrate transport; establishment of localization; phosphoenolpyruvate-dependent sugar phosphotransferase system; transport

References:
PMID 9278503, PMID 7610040, PMID 16738553